Reaction: 2-oxopropanal:NADP+ oxidoreductase
KEGG reaction R00205

Equation
Methylglyoxal + NADP+ + H2O <=> Pyruvate + NADPH + H+

Compounds
* H2O (C00001, H2O)
* NADPH (C00005, C21H30N7O17P3)
* NADP+ (C00006, C21H29N7O17P3)
* Pyruvate (C00022, C3H4O3)
* H+ (C00080, H)
* Methylglyoxal (C00546, C3H4O2)

Substrate-product pairs
* NADPH / NADP+ (RC00001)
* Pyruvate / Methylglyoxal (RC00104)

Pathways
* Pyruvate metabolism (map00620)
* Metabolic pathways (map01100)

Enzymes
* 2-oxoaldehyde dehydrogenase (NADP+) (EC 1.2.1.49)
